Data on one enzyme class from the literature (BRENDA) (part 4 of 4)
Reaction: alpha-linolenoyl-CoA + 2 ferrocytochrome b5 + O2 + 2 H+ = stearidonoyl-CoA + 2 ferricytochrome b5 + 2 H2O
Natural substrates and products in Primula vialii: fatty acid DELTA6-desaturation is the first commited step in C20 polyunsaturated fatty acid biosynthesis [Sayanova 2003]
Substrates and products in Primula vialii: alpha-linolenic acid + AH2 + O2 -> octadeca-6,9,12,15-tetraenoic acid + A + 2 H2O [Sayanova 2003]; no activity with linoleic acid [Sayanova 2003]
Cloning in Primula vialii: expression in Saccharomyces cerevisiae [Sayanova 2003]
Function in Caenorhabditis elegans: metabolism (the enzyme takes part in the fatty Acid synthesis pathway, detailed overview) [Reisner 2011]; fat-3 mutant phenotype, lifespan, and transgenerational effect of cis- and trans-triglyceride diets, overview [Reisner 2011]
Cloning in Caenorhabditis elegans: gene fat-3, quantitative real-time PCR expression analysis, overview [Reisner 2011]
Natural substrates and products in Lobosphaera incisa: PiDes6 desaturates both omegax6 and omega3 substrates, substrate specificity in comparison to other fatty acid desaturases, overview [Iskandarov 2010]
Localisation in Lobosphaera incisa: microsome (membrane-bound, PiDes6 contains a fused cytochrome b5 at its N-terminus, supporting its microsomal localization, similar to other functionally characterized front-end desaturases) [Iskandarov 2010]
Cloning in Lobosphaera incisa: gene PiDesD6, DNA and amino acid sequence determination and analysis, phylogenetic analysis, functional expression in Saccharomyces cerevisiae strain W303, real-time quantitative PCR expression analysis [Iskandarov 2010]
Substrates and products in Tetrahymena thermophila: linoleic acid + AH2 + O2 -> gamma-linolenic acid + A + H2O [Dahmen 2013]
Cofactors in Tetrahymena thermophila: cytochrome b5 (required for activity) [Dahmen 2013]
Cloning in Tetrahymena thermophila: expressed in Saccharomyces cerevisiae strain InvSc1 [Dahmen 2013]
Substrates and products in Ribes nigrum: alpha-linolenic acid + AH2 + O2 -> octadecatetraenoic acid + A + 2 H2O [Song 2014]; linoleic acid + AH2 + O2 -> gamma-linolenic acid + A + H2O (14.4% conversion rate) [Song 2014]
Cloning in Ribes nigrum: expressed in Saccharomyces cerevisiae strain InvSc1 [Song 2014]
Natural substrates and products in Physcomitrium patens: linoleoyl-CoA + ferrocytochrome b5 + O2 + H+ -> gamma-linolenoyl-CoA + ferricytochrome b5 + H2O [Girke 1998]
Cofactors in Physcomitrium patens: cytochrome b5 [Girke 1998]
Cloning in Physcomitrium patens: expressed in Saccharomyces cerevisiae strain InvSc1 [Girke 1998]
Natural substrates and products in Danio rerio: the zebrafish enzyme is a bifunctional DELTA5/DELTA6 desaturase [Vagner 2011]
Function in Danio rerio: comparison of seawater and freshwater fish desaturated fatty acid contents, expression profiles and substrate specificities, overview [Vagner 2011]; physiological function (mechanisms involved in the nutritional modulation of DELTA6D, overview) [Vagner 2011]
Natural substrates and products in Spinacia oleracea: linoleic acid + AH2 + O2 -> gamma-linolenic acid + A + H2O [Browse 1981, Norman 1991]
Substrates and products in Spinacia oleracea: octadeca-9,12-dienoic acid + AH2 + O2 -> gamma-linolenic acid + A + H2O [Browse 1981, Norman 1991]
Localisation in Spinacia oleracea: chloroplast [Browse 1981, Norman 1991]
Natural substrates and products in Rattus norvegicus Wistar: linoleic acid + AH2 + O2 -> gamma-linolenic acid + A + H2O [Okayasu 1981, Garda 1984]
Substrates and products in Rattus norvegicus Wistar: linoleoyl-CoA + AH2 + O2 -> gamma-linolenoyl-CoA + A + 2 H2O [Okayasu 1981]; octadeca-9,12-dienoic acid + AH2 + O2 -> gamma-linolenic acid + A + H2O [Okayasu 1981, Garda 1984]
Natural substrates and products in Arabidopsis thaliana Heynh.: linoleic acid + AH2 + O2 -> gamma-linolenic acid + A + H2O [Norman 1991]
Substrates and products in Arabidopsis thaliana Heynh.: monogalactosydiacylglycerol + AH2 + O2 -> ? + A + H2O [Norman 1991]; octadeca-9,12-dienoic acid + AH2 + O2 -> gamma-linolenic acid + A + H2O [Norman 1991]
Function in Gadus morhua: comparison of seawater and freshwater fish desaturated fatty acid contents, expression profiles and substrate specificities, overview [Vagner 2011]; physiological function (mechanisms involved in the nutritional modulation of DELTA6D, overview) [Vagner 2011]
Function in Rachycentron canadum: comparison of seawater and freshwater fish desaturated fatty acid contents, expression profiles and substrate specificities, overview [Vagner 2011]; physiological function (mechanisms involved in the nutritional modulation of DELTA6D, overview) [Vagner 2011]
Substrates and products in Papio anubis: the FADS2 product introduces a double bond at the DELTA6, DELTA4 and DELTA8 positions by acting on at least ten substrates, including fatty acids 16:0, 18:2n-6, and 18:3n-3. MCF7 cells stably transformed with FADS2 biosynthesizes fatty acid 16:1n-10 from exogenous fatty acid 16:0, fatty acid 18:4n-3 from fatty acid 18:3n-3, fatty acid 18:3n-6 from fatty acid 18:2n-6, fatty acid 18:2n-9 from fatty acid 18:1n-9, fatty acid 24:6n-3 from fatty acid 24:5n-3 and fatty acid 24:5n-6 from fatty acid 24:4n-6 [Park 2016]
Cloning in Papio anubis: expression in MCF7 cells [Park 2016]
Substrates and products in Arthrospira platensis C1: linoleic acid + AH2 + O2 -> gamma-linolenic acid + A + H2O [Kurdrid 2005]
Substrates and products in Rhizopus stolonifer R31.6: gamma-linolenic acid methyl ester + O2 -> ? [Lu 2013]; linoleic acid + AH2 + O2 -> gamma-linolenic acid + A + H2O [Lu 2013]
Substrates and products in Muraenesox cinereus pike eel: alpha-linolenic acid + AH2 + O2 -> stearidonic acid + A + 2 H2O (conversion rates of 45.9%) [Kim 2013b]; linoleic acid + AH2 + O2 -> gamma-linolenic acid + A + H2O (conversion rates of 14.2%) [Kim 2013b]
Substrates and products in Thamnidium elegans As.3.2806: linoleic acid + AH2 + O2 -> gamma-linolenic acid + A + H2O [Wang 2007]
Substrates and products in Cunninghamella echinulata MIAN6: linoleic acid + AH2 + O2 -> gamma-linolenic acid + A + H2O [Wan 2009]
Substrates and products in Tetrahymena thermophila ATCC 30007: linoleic acid + AH2 + O2 -> gamma-linolenic acid + A + H2O [Dahmen 2013]
Natural substrates and products in Mucor sp. EIM-10: linoleoyl-CoA + 2 ferrocytochrome b5 + O2 + 2 H+ -> gamma-linolenoyl-CoA + 2 ferricytochrome b5 + 2 H2O [Jiang 2017]

Enzyme: EC 1.14.19.3: acyl-CoA 6-desaturase.
Protein in Primula vialii: Q84KG6 [Sayanova 2003]
Names used in Primula vialii: fatty acid DELTA 6-desaturase [Sayanova 2003]
Protein in Caenorhabditis elegans: gene fat-3 [Reisner 2011]
Names used in Caenorhabditis elegans: DELTA-6-desaturase [Reisner 2011]; FAT-3 [Reisner 2011]
Protein in Lobosphaera incisa: gene PiDesD6 [Iskandarov 2010]
Names used in Lobosphaera incisa: DELTA6 desaturase [Iskandarov 2010]; PiDesD6 [Iskandarov 2010]
Protein in Tetrahymena thermophila: studied in [Dahmen 2013]
Names used in Tetrahymena thermophila: DELTA6 fatty acid desaturase [Dahmen 2013]; DES6 [Dahmen 2013]
Protein in Ribes nigrum: studied in [Song 2014]
Names used in Ribes nigrum: D6D [Song 2014]; DELTA6-fatty acid desaturase [Song 2014]
Protein in Physcomitrium patens: studied in [Girke 1998]
Names used in Physcomitrium patens: DELTA6-acyl-group desaturase [Girke 1998]; DES6 [Girke 1998]
Protein in Danio rerio: fads2 (Q9DEX7) [Vagner 2011]
Names used in Danio rerio: DELTA-6 desaturase [Vagner 2011]
Protein in Spinacia oleracea: studied in [Browse 1981, Norman 1991]
Protein in Rattus norvegicus Wistar: studied in [Okayasu 1981, Garda 1984]
Protein in Arabidopsis thaliana Heynh.: Heynh [Norman 1991]
Protein in Gadus morhua: Fadsd6 (Q4TVM9) [Vagner 2011]
Names used in Gadus morhua: DELTA-6 desaturase [Vagner 2011]
Protein in Rachycentron canadum: fadsd6 (B7U6V1) [Vagner 2011]
Names used in Rachycentron canadum: DELTA-6 desaturase [Vagner 2011]
Protein in Papio anubis: FADS2 (B8R1K0) [Park 2016]
Names used in Papio anubis: FADS2 [Park 2016]
Protein in Arthrospira platensis C1: C1 [Kurdrid 2005]; desD (Q54795) (strain C1, gene desD) [Subudhi 2008]
Protein in Rhizopus stolonifer R31.6: studied in [Lu 2013]
Protein in Muraenesox cinereus pike eel: K9L0F6 [Kim 2013b]
Protein in Thamnidium elegans As.3.2806: studied in [Wang 2007]
Protein in Cunninghamella echinulata MIAN6: Q3LU33 [Wan 2009]
Protein in Tetrahymena thermophila ATCC 30007: studied in [Dahmen 2013]
Protein in Mucor sp. EIM-10: B3GQC8 [Jiang 2017]
Protein in Thamnidium elegans As3.2806: Q58KB0 [Wang 2007]

References:
[Browse 1981] Browse, J.A.; Slack, C.R. Catalase stimulates linoleate desaturase activity in microsomes from developing linseed cotyledons (1981), FEBS Lett., 131, 111-114.
[Okayasu 1981] Okayasu, T.; Nagao, M.; Ishibashi, T.; Imai, Y. Purification and partial characterization of linoleoyl-CoA desaturase from rat liver microsomes (1981), Arch. Biochem. Biophys., 206, 21-28.
[Garda 1984] Garda, H.A.; Brenner, R.R. Short chain aliphatic alcohols increase rat-liver microsomal membrane fluidity and affect the activities of some microsomal membrane-bound enzymes (1984), Biochim. Biophys. Acta, 769, 160-170.
[Norman 1991] Norman, H.A.; Pillai, P.; St.John, J.B. In vitro desaturation of monogalactosyldiacylglycerol and phosphatidylcholine molecular species by chloroplast homogenates (1991), Phytochemistry, 30, 2217-2222.
[Sayanova 2003] Sayanova, O.V.; Beaudoin, F.; Michaelson, L.V.; Shewry, P.R.; Napier, J.A. Identification of primula fatty acid DELTA6-desaturases with n-3 substrate preferences (2003), FEBS Lett., 542, 100-104.
[Wang 2007] Wang, D.; Li, M.; Wei, D.; Cai, Y.; Zhang, Y.; Xing, L. Identification and functional characterization of the DELTA 6-fatty acid desaturase gene from Thamnidium elegans (2007), J. Eukaryot. Microbiol., 54, 110-117.
[Kurdrid 2005] Kurdrid, P.; Subudhi, S.; Hongsthong, A.; Ruengjitchatchawalya, M.; Tanticharoen, M. Functional expression of Spirulina-DELTA6 desaturase gene in yeast, Saccharomyces cerevisiae (2005), Mol. Biol. Rep., 32, 215-226.
[Subudhi 2008] Subudhi, S.; Kurdrid, P.; Hongsthong, A.; Sirijuntarut, M.; Cheevadhanarak, S.; Tanticharoen, M. Isolation and functional characterization of Spirulina D6D gene promoter: role of a putative GntR transcription factor in transcriptional regulation of D6D gene expression (2008), Biochem. Biophys. Res. Commun., 365, 643-649.
[Wan 2009] Wan, X.; Zhang, Y.; Wang, P.; Huang, F.; Chen, H.; Jiang, M. Production of gamma-linolenic acid in Pichia pastoris by expression of a Delta-6 desaturase gene from Cunninghamella echinulata (2009), J. Microbiol. Biotechnol., 19, 1098-1102.
[Vagner 2011] Vagner, M.; Santigosa, E. Characterization and modulation of gene expression and enzymatic activity of DELTA-6 desaturase in teleosts: A review (2011), Aquaculture, 315, 131-143.
[Reisner 2011] Reisner, K.; Lehtonen, M.; Storvik, M.; Jantson, T.; Lakso, M.; Callaway, J.C.; Wong, G. Trans fat diet causes decreased brood size and shortened lifespan in Caenorhabditis elegans DELTA-6-desaturase mutant fat-3 (2011), J. Biochem. Mol. Toxicol., 25, 269-279.
[Iskandarov 2010] Iskandarov, U.; Khozin-Goldberg, I.; Cohen, Z. Identification and characterization of DELTA12, DELTA6, and DELTA5 desaturases from the green microalga Parietochloris incisa (2010), Lipids, 45, 519-530.
[Lu 2013] Lu, H.; Zhu, Y. The thermostability of two kinds of recombinant DELTA6-fatty acid desaturase with different N-terminal sequence lengths in low temperature (2013), Appl. Biochem. Biotechnol., 171, 165-172.
[Dahmen 2013] Dahmen, J.L.; Olsen, R.; Fahy, D.; Wallis, J.G.; Browse, J. Cytochrome b5 coexpression increases Tetrahymena thermophila DELTA6 fatty acid desaturase activity in Saccharomyces cerevisiae (2013), Eukaryot. Cell, 12, 923-931.
[Kim 2013b] Kim, S.H.; Roh, K.H.; Kim, J.B.; Kim, K.S.; Kim, N.S.; Kim, H.U.; Lee, K.R.; Park, J.S.; Kim, J.B. Isolation and functional characterization of a delta 6-desaturase gene from the pike eel (Muraenesox cinereus) (2013), J. Microbiol., 51, 807-813.
[Song 2014] Song, L.; Zhang, Y.; Li, S.; Hu, J.; Yin, W.; Chen, Y.; Hao, S.; Wang, B.; Wang, R.; Hu, Z. Identification of the substrate recognition region in the DELTA6-fatty acid and DELTA8-sphingolipid desaturase by fusion mutagenesis (2014), Planta, 239, 753-763.
[Girke 1998] Girke, T.; Schmidt, H.; Zaehringer, U.; Reski, R.; Heinz, E. Identification of a novel DELTA6-acyl-group desaturase by targeted gene disruption in Physcomitrella patens (1998), Plant J., 15, 39-48.
[Park 2016] Park, H.G.; Kothapalli, K.S.D.; Park, W.J.; DeAllie, C.; Liu, L.; Liang, A.; Lawrence, P.; Brenna, J.T. Palmitic acid (16 0) competes with omega-6 linoleic and omega-3 alpha-linolenic acids for FADS2 mediated DELTA6-desaturation (2016), Biochim. Biophys. Acta, 1861, 91-97 .
[Jiang 2017] Jiang, X.; Liu, H.; Niu, Y.; Qi, F.; Zhang, M.; Huang, J. Functional identification and regulatory analysis of DELTA6-fatty acid desaturase from the oleaginous fungus Mucor sp. EIM-10 (2017), Biotechnol. Lett., 39, 453-461 .